MNXR158802: Steryl-Ester Acylhydrolase

Reaction: Cholesterol-Ester-6,9,12,15,18,21-Tetra + H2O = Tetracosahexaenoic acid, n-3 + cholesterol
Not balanced or not checked.

The same reaction in each source database:
- BiGG HMR_3726 (Steryl-Ester Acylhydrolase): H+ + Chsterol c + Tetracosahexaenoic acid, n-3 = H2O H2O + Cholesterol-Ester-6,9,12,15,18,21-Tetra
